Relations of Homo sapiens GNE in Comparative Toxicogenomics Database, through Pathway Commons
Pathway Commons computed the links between genes from records about chemicals. Many just mean that two genes share a chemical or a treatment in the cited papers.

GNE has its expression controlled by NOG [PMID 27188386].
GNE has its state changed by AQP7 [PMID 11972053, 32406909]; AQP9 [PMID 11972053, 19341753, 32406909]; AS3MT [PMID 28537708, 32406909]; CTSL [PMID 23968587, 32406909]; GSTO1 [PMID 16930657, 32406909]; PNP [PMID 12928150, 19248796, 32406909]; SLCO1B1 [PMID 16479312, 32406909].
GNE is affected by (-)-epigallocatechin 3-gallate [PMID 22079256]; 14-Deoxy-11,12-didehydroandrographolide [PMID 22101062]; 17beta-estradiol [PMID 31614463]; 2,2',4,4'-Tetrabromodiphenyl ether [PMID 31675489]; 2,4,6-tribromophenol [PMID 31675489]; 2-methylcholine [PMID 21179406]; 5-fluorouracil [PMID 15352031]; Arsenic [PMID 25304211]; Arsenic Trioxide [PMID 27829220]; Lactic Acid [PMID 30851411]; all-trans-retinoic acid [PMID 23830798]; aristolochic acid A [PMID 33212167]; arsenite(3-) [PMID 32406909]; avobenzone [PMID 31016361]; benzo[a]pyrene [PMID 27901495]; benzo[a]pyrene diol epoxide I [PMID 20382639]; beta-naphthoflavone [PMID 32858204]; bisphenol A [PMID 31675489]; butanal [PMID 26079696]; copper(II) sulfate [PMID 19549813]; cyclosporin A [PMID 27989131]; dorsomorphin [PMID 27188386]; doxorubicin [PMID 29803840]; formaldehyde [PMID 23649840]; gallic acid [PMID 34408198].
GNE is affected by hydrogen peroxide [PMID 20044591]; ivermectin [PMID 32959892]; lead(0) [PMID 37386098]; mercury dibromide [PMID 26272509, 27188386]; phenylmercury acetate [PMID 26272509, 27188386]; potassium chromate [PMID 22079256]; sodium arsenite [PMID 33939924]; troglitazone [PMID 19140230]; valproic acid [PMID 23179753, 25192806, 25979313, 28001369, 29154799, 29427782].
GNE is in a complex with CAPRIN1; G3BP1.